Pathway figure: Developments in Mannose‐Based Treatments for Uropathogenic Escherichia coli‐Induced Urinary Tract Infections
Paper: Developments in Mannose‐Based Treatments for Uropathogenic Escherichia coli‐Induced Urinary Tract Infections. Natasha E. Hatton, et al. Chembiochem. 2021 Feb 15;22(4):613-629. PMC7894189, S2

Caption: Synthesis of ortho‐substituted biphenyl mannosides. Pathways A and B: a) BF3 ⋅ Et2O, CH2Cl2, reflux, 45 h, (25–75 %); b) 3‐substituted phenylboronic acid derivatives, cat. Pd(PPh3)4, Cs2CO3, dioxane/water (5 : 1), 80 °C, 1 h; c) cat. MeONa, MeOH, RT, 12 h, (b+c 3–64 %): Pathway C: d) MeNH2/EtOH, RT, e) bis(pinacolato)diboron, cat. Pd(dppf)Cl2, KOAc, DMSO, 80 °C.
